Novobiocin biosynthesis (ec00401)

Organism: Escherichia coli K-12 MG1655
Source: ECMDB

Proteins:
Aromatic-amino-acid aminotransferase (tyrB, b4054, P04693); Aspartate aminotransferase (aspC, b0928, P00509); Histidinol-phosphate aminotransferase (hisC, b2021, P06986)

Metabolites:
4-Hydroxyphenylpyruvic acid; Aromatic amino acid; Aromatic oxo acid; Deoxythymidine diphosphate-L-rhamnose; Histidinol phosphate; Imidazole acetol-phosphate; L-Aspartic acid; L-Glutamate; L-Proline; L-Tyrosine; Oxalacetic acid; Prephenate; alpha-Ketoglutarate